SBML model, repository farinasm/boolevard: T-LGL Survival Network 2011 (part 1 of 3)

Publication: PMID 22102804

The blood cancer T cell large granular lymphocyte (T-LGL) leukemia is a chronic disease characterized by a clonal proliferation of cytotoxic T cells. As no curative therapy is yet known for this disease, identification of potential therapeutic targets is of immense importance. In this paper, we perform a comprehensive dynamical and structural analysis of a network model of this disease. By employing a network reduction technique, we identify the stationary states (fixed points) of the system, representing normal and diseased (T-LGL) behavior, and analyze their precursor states (basins of attraction) using an asynchronous Boolean dynamic framework. This analysis identifies the T-LGL states of 54 components of the network, out of which 36 (67%) are corroborated by previous experimental evidence and the rest are novel predictions. We further test and validate one of these newly identified states experimentally. Specifically, we verify the prediction that the node SMAD is over-active in leukemic T-LGL by demonstrating the predominant phosphorylation of the SMAD family members Smad2 and Smad3. Our systematic perturbation analysis using dynamical and structural methods leads to the identification of 19 potential therapeutic targets, 68% of which are corroborated by experimental evidence. The novel therapeutic targets provide valuable guidance for wet-bench experiments. In addition, we successfully identify two new candidates for engineering long-lived T cells necessary for the delivery of virus and cancer vaccines. Overall, this study provides a bird's-eye-view of the avenues available for identification of therapeutic targets for similar diseases through perturbation of the underlying signal transduction network.

Compartments: extracellular; cytosol

Species
- TAX [extracellular]: symbol S_2; fixed. External activator in the 2008 T-LGL Survival Signaling Network This is an external node [1, 2].
- Stimuli2 [extracellular]: symbol S_7; fixed. External activator in the 2008 T-LGL Survival Signaling Network This is an external node [1, 2]
- CD45 [extracellular]: symbol S_15; fixed. Protein Tyrosine Phosphatase, receptor type, C UniProt ID: P08575
- Stimuli [extracellular]: symbol S_35; fixed. External activator in the 2008 T-LGL Survival Signaling Network This is an external node [1, 2].
- PDGF [extracellular]: symbol S_42; fixed. External activator in the 2008 T-LGL Survival Signaling Network External node of a model
- IL15 [extracellular]: symbol S_55; fixed. External activator in the 2008 T-LGL Survival Signaling Network
- A20 [cytosol]: symbol S_1; initial 0; levels 0-1. Tumor necrosis factor, alpha-induced protein 3 UniProt Accession ID: P21580
- TBET [cytosol]: symbol S_3; initial 0; levels 0-1. T-box expressed in T cells T-box 21 (TBX21) UniProt Accession ID: Q9UL17
- Apoptosis [cytosol]: symbol S_4; initial 0; levels 0-1. Cell death
- MCL1 [cytosol]: symbol S_5; initial 0; levels 0-1. myeloid cell leukemia sequence 1 (BCL2-related) UniProt AccessionID: Q07820 For more info:
- STAT3 [cytosol]: symbol S_6; initial 0; levels 0-1. signal transducer and activator of transcription 3 (acute-phase response factor) (STAT3) UniProt Accession ID: P40763 Gene Name: STAT3 Gene ID: 6774 signal tra
- Caspase [cytosol]: symbol S_8; initial 0; levels 0-1. Caspase3, Apoptosis cysteine related peptidase UniProt Accession ID: P42574
- CTLA4 [cytosol]: symbol S_9; initial 0; levels 0-1. cytotoxic T-lymphocyte-associated protein 4 UniProt AccessionID: P16410 Gene Name: CTLA4
- TNF [cytosol]: symbol S_10; initial 0; levels 0-1. tumor necrosis factor (TNF superfamily, member 2) UniProt Accession ID: P01375
- MEK [cytosol]: symbol S_11; initial 0; levels 0-1. mitogen-activated protein kinase kinase 1 MAP2K5: UniProt Accession ID: Q13163 MAP2K6: UniProt Accession ID: P52564 MAP2K3: UniProt Accession ID: P467
- GAP [cytosol]: symbol S_12; initial 0; levels 0-1. GTPase-activating protein 1 (GAP1) [fruit fly] UniProt ID: P48423 Gene Name: gap1
- S1P [cytosol]: symbol S_13; initial 0; levels 0-1. Sphingosine-1-phosphate PubChem ID: 5283560
- Ceramide [cytosol]: symbol S_14; initial 0; levels 0-1. Ceramide, a small molecule for more info: http://www.ncbi.nlm.nih.gov/mesh/68002518
- SMAD [cytosol]: symbol S_16; initial 0; levels 0-1. small mothers against decapentaplegic 2 UniProt AccessionID: Q15796
- Fas [cytosol]: symbol S_17; initial 0; levels 0-1. Fas (TNF receptor superfamily, member 6) Uniprot ID: P25445
- TCR [cytosol]: symbol S_18; initial 0; levels 0-1. Zeta-chain (TCR) associated protein kinase 70kDa [Homo sapiens(human)]
- PLCG1 [cytosol]: symbol S_19; initial 0; levels 0-1. Phospholipase C, gamma 1 UniProt Accession ID: Q4LE43
- GRB2 [cytosol]: symbol S_20; initial 0; levels 0-1. Growth factor receptor-bound protein 2 UniProt ID: P62993 Gene Name: GRB2 Gene ID: 2885
- sFas [cytosol]: symbol S_21; initial 0; levels 0-1. Fas (TNF receptor superfamily, member 6)
- IL2RB [cytosol]: symbol S_22; initial 0; levels 0-1. Formation of the interleukin 2 low affinity receptor complex with interleukin 2 receptor, beta, gamma, also response to interleukin 15 UniProt Accession ID: P14784
- NFKB [cytosol]: symbol S_23; initial 0; levels 0-1. nuclear factor of kappa light polypeptide gene enhancer in B-cells 1 & RELA
- GPCR [cytosol]: symbol S_24; initial 0; levels 0-1. G protein coupled receptors (mouse) UniProt AccessionID: P35413
- IFNG [cytosol]: symbol S_25; initial 0; levels 0-1. Interferon, gamma [Homo sapiens(human)] UniProt Accession ID: P01579 Gene
- GZMB [cytosol]: symbol S_26; initial 0; levels 0-1. Granzyme B (granzyme 2, cytotoxic T-lymphocyte-associated serine esterase 1) [Homo sapiens (human)]
- P27 [cytosol]: symbol S_27; initial 0; levels 0-1. cyclin-dependent kinase inhibitor 2B (CDKN2B) UniProt Accession ID: P42772 cyclin-dependent kinase inhibitor 1A (CDKN1A) UniProt Accession ID: Q6FI05 cyclin-dependent kinase inhibitor 1B (CDKN1B) UniProt
- ERK [cytosol]: symbol S_28; initial 0; levels 0-1. From the paper [1]: MAPK1 = mitogen-activated protein kinase 1 UniProt ID: P28482 Gene Name: MAPK1 Gene ID: 5594 MAPK3 = mitogen-activated protein kinase 3
- BID [cytosol]: symbol S_29; initial 0; levels 0-1. BH3 interacting domain death agonist [Homo sapiens (human)] UniProt Accession ID: P55957
- RANTES [cytosol]: symbol S_30; initial 0; levels 0-1. CCL5 chemokine (C-C motif) ligand 5 RANTES Overexpression; elevation in patient sera 9 UniProt AccessionID: P13501 CCL3 chemokine (C-C motif) ligand 3 MIP-1-alp
- SPHK1 [cytosol]: symbol S_31; initial 0; levels 0-1. sphingosine kinase 1 UniProt AccessionID: Q9NYA1 Fore more info: http://www.ncbi.nlm.nih.gov/mesh/67022648
- IFNGT [cytosol]: symbol S_32; initial 0; levels 0-1. transcript of interferon, gamma
- SOCS [cytosol]: symbol S_33; initial 0; levels 0-1. Cytokine inducible SH2-containing protein [Homo sapiens (human)]
- FasL [cytosol]: symbol S_34; initial 0; levels 0-1. Fas ligand (TNF superfamily, member 6) UniProt Accession ID: P48023
- IL2RBT [cytosol]: symbol S_36; initial 0; levels 0-1. transcript of interleukin 2 receptor, beta; presence of the interleukin 2 low affinity receptor complex; also response to interleukin 15
- FYN [cytosol]: symbol S_37; initial 0; levels 0-1. FYN oncogene related to SRC, FGR, YES
- ZAP70 [cytosol]: symbol S_38; initial 0; levels 0-1. zeta-chain (TCR) associated protein kinase 70kDa